Reaction: L-aspartate + N-Methylcarbamoyl phosphate = N-Methylcarbamoyl-L-aspartate + phosphate
Not balanced or not checked.
Compounds:
- L-aspartate (MNXM1364497; chebi:29991), C4H6NO4, charge -1, SMILES [NH3+][C@@H](CC(=O)[O-])C(=O)[O-]
- N-Methylcarbamoyl phosphate (MNXM168573; sabiorkM:26497)
- N-Methylcarbamoyl-L-aspartate (MNXM168574; sabiorkM:26500)
- phosphate (MNXM9; chebi:43474), HO4P, charge -2, SMILES [H]OP(=O)([O-])[O-]

The same reaction in each source database:
- SABIO-RK: L-Aspartate + N-Methylcarbamoyl phosphate = Phosphate + N-Methylcarbamoyl-L-aspartate

Names: aspartate carbamoyltransferase
EC numbers: 2.1.3.2 (aspartate carbamoyltransferase)
Source identifiers: SABIO-RK 11391
MetaNetX MNXR130470
